Pathway figure: Mitochondrial mechanisms underlying cancer progression
Paper: Targeting mitochondrial homeostasis as a cancer treatment strategy: current status and future prospects. Honglin Zhong, et al. Mol Cancer. 2026;25(NA). PMC12918107, F4
Text mining of the figure suggests these Homo sapiens genes: BNIP3, FUNDC1, PINK1, MCU

Caption: Mitochondrial mechanisms underlying cancer progression. Mitochondrial quality control, mtDNA integrity, ion homeostasis, and mitochondrial interactions within the TME exert critical influences on cancer pathogenesis. Neoplastic cells regulate mitochondrial quantity and function to support proliferation, with mitochondrial biogenesis and fission promoting tumor growth, while fusion often suppresses tumors, depending on the cancer subtype. The role of mitophagy remains complex, with context-specific effects. Mitochondrial transfer from immune cells to cancer cells enhances aggressiveness and weakens antitumor immunity. The UPRmt aids tumor survival by alleviating stress. mtDNA damage drives oncogenesis via multiple pathways, including genomic instability, immune dysregulation, and metabolic rewiring. Mitochondrial calcium flux supports biogenesis and metastasis, yet its overload induces cell death. Ferroptosis presents a vulnerability in cancer cells. Copper has dual effects as both a pro- and antitumor agent. Epigenetic modifications of DNA, RNA, histones, and mitochondrial structures contribute to cancer development by disrupting mitochondrial homeostasis. (Created in Biorender)
